Organism: Homo sapiens
Assembly: Heterotetramer

Components:
IGHA1 (Immunoglobulin heavy constant alpha 1, UniProt P01876), 2 copies
UniProt P0CG05, 2 copies

Reactome: R-HSA-1479277
Evidence: biological system reconstruction evidence based on inference from background scientific knowledge used in manual assertion (ECO:0005547)
References: PMID 20176268

Complex: IgA1 - Ig lambda 2 immunoglobulin complex, constant regions
Complex Portal accession: CPX-6958
Also called: IgA antibody complex

Membrane-bound or secreted glycoprotein produced by B lymphocytes. In the recognition phase of humoral immunity, the membrane-bound immunoglobulins serve as receptors which, upon binding of a specific antigen, trigger the clonal expansion and differentiation of B lymphocytes into immunoglobulin-secreting plasma cells. Secreted immunoglobulins (also known as antibodies) mediate the effector phase of humoral immunity, which results in the elimination of bound antigens. IgA is the major immunoglobulin class in body secretions such as saliva and breast milk and protects mucosal surfaces from toxins, virus and bacteria by direct neutralization or by prevention of binding to the mucosal surface. Predominantly a monomer in serum, secretory IgA, is a dimer (sometimes trimer and tetramer) associated with a J-chain (P01591) and another polypeptide chain, the secretory component polymeric Ig receptor, PIGR (P01833-PRO_0000014901).

Properties: Immunoglobulins consist of two heavy (H) and two light (L) chain subunits. All subunits both contain extracellular constant and variable domains; the variable domains are omitted from this entry as they are unique to each B cell. The antigen binding site is formed by three regions of sequence variability (the complementarity determining regions, or CDRs) of one heavy chain pairing with the three CDRs of its associated light chain. The variable domains are assembled by a process called V-(D)-J rearrangement and can then be subjected to somatic hypermutations which, after exposure to antigen and selection, allow affinity maturation for a particular antigen. Thus, each immunoglobulin has two antigen binding sites with remarkable affinity for a specific antigen. The CH3 domains of IgA have short tailpieces to which the J-chain binds via disulfide bonds whilst the secretory component is disulfide bonded to one of the CH2 domains of the dimer.

Gene Ontology: plasma membrane (GO:0005886); adaptive immune response (GO:0002250); antigen binding (GO:0003823); immunoglobulin receptor binding (GO:0034987); IgG immunoglobulin complex (GO:0071735); B cell receptor signaling pathway (GO:0050853); extracellular space (GO:0005615)